Mdfi (MGI:MGI:107687)
GO-CAM causal activity model. Organism: Mus musculus.

Annotated activities:
- Mdfi acts causally upstream of or within trophoblast giant cell differentiation (occurs in extraembryonic component) [mutant phenotype: PMID 9799236]
- Mdfi acts causally upstream of or within embryonic skeletal system morphogenesis [mutant phenotype: PMID 9799236]
- Mdfi has protein binding; input Zic2 [physical interaction: PMID 15465018]